MNXR165222: reaction in the MetaNetX namespace

Reaction: H(+) + glutathione + thiarsahydroxy-[arsenate reductase] = S-glutathionyl-thiarsahydroxy-[arsenate reductase] + H2O
Mass and charge balanced.

The same reaction in each source database:
- MetaCyc RXN-21025: thiarsahydroxy-[arsenate reductase] + glutathione + H+ => S-glutathionyl-thiarsahydroxy-[arsenate reductase] + H2O
